Transport in Mycobacterium tuberculosis H37Rv
Subsystem of OptFlux repository model GSMN-TB, a genome-scale metabolic model of Mycobacterium tuberculosis H37Rv. It holds 131 reactions and 21 genes.
The model file names no subsystems; reactions are grouped by the subsystem or pathway that their identifiers have in BiGG, VMH, KEGG or MetaCyc, so a group may be only a fragment of its pathway.

- BIOMASS [cytosol] → BIOMASSxt [extra_organism]. BXT, encoded by unknown gene.
- NH3xt [extra_organism] → NH3 [cytosol]. R800, encoded by unknown gene.
- NO3xt [extra_organism] + H [cytosol] → NO3 [cytosol]. R801, encoded by narK2 [Rv1737c].
- NO2xt [extra_organism] + H [cytosol] → NO2 [cytosol]. R802, encoded by narK2 [Rv1737c].
- NO2xt [extra_organism] → NO2 [cytosol]. R803, encoded by unknown gene.
- O2xt [extra_organism] → O2 [cytosol]. R804, encoded by unknown gene.
- CO2xt [extra_organism] ⇌ CO2 [cytosol]. R805, encoded by unknown gene.
- FORxt [extra_organism] → FOR [cytosol]. R806, encoded by unknown gene.
- GLYCOLATExt [extra_organism] → GLYCOLATE [cytosol]. R807, encoded by unknown gene.
- ACxt [extra_organism] → AC [cytosol]. R808, encoded by unknown gene.
- ACALxt [extra_organism] → ACAL [cytosol]. R809, encoded by unknown gene.
- ANxt [extra_organism] → AN [cytosol]. R810, encoded by unknown gene.
- CITRxt [extra_organism] → CITR [cytosol]. R811, encoded by unknown gene.
- GLxt [extra_organism] → GL [cytosol]. R812, encoded by unknown gene.
- GNxt [extra_organism] → GN [cytosol]. R814, encoded by unknown gene.
- HYXNxt [extra_organism] → HYXN [cytosol]. R815, encoded by unknown gene.
- NACxt [extra_organism] → NAC [cytosol]. R816, encoded by unknown gene.
- T3xt [extra_organism] → T3 [cytosol]. R817, encoded by unknown gene.
- UREAxt [extra_organism] → Urea [cytosol]. R818, encoded by unknown gene.
- XANxt [extra_organism] → XAN [cytosol]. R819, encoded by unknown gene.
- ALAxt [extra_organism] + ATP [cytosol] → ALA [cytosol] + ADP [cytosol]. R820, encoded by unknown gene.
- ARGxt [extra_organism] + ATP [cytosol] → ARG [cytosol] + ADP [cytosol] + PI [cytosol]. R821, encoded by unknown gene.
- ASNxt [extra_organism] + ATP [cytosol] → ASN [cytosol] + ADP [cytosol] + PI [cytosol]. R822, encoded by unknown gene.
- ASPxt [extra_organism] + ATP [cytosol] → ASP [cytosol] + ADP [cytosol] + PI [cytosol]. R823, encoded by ansP1 [Rv2127].
- SUCxt [extra_organism] + ATP [cytosol] → SUC [cytosol] + ADP [cytosol] + PI [cytosol]. R824, encoded by unknown gene.
- CELBxt [extra_organism] + ATP [cytosol] → CELB [cytosol] + ADP [cytosol] + PI [cytosol]. R825, encoded by unknown gene.
- CYSxt [extra_organism] + ATP [cytosol] → CYS [cytosol] + ADP [cytosol] + PI [cytosol]. R826, encoded by ugpE [Rv2834c].
- DAPIMxt [extra_organism] + ATP [cytosol] → DAPIM [cytosol] + ADP [cytosol] + PI [cytosol]. R827, encoded by unknown gene.
- DGLUxt [extra_organism] + ATP [cytosol] → DGLU [cytosol] + ADP [cytosol] + PI [cytosol]. R828, encoded by unknown gene.
- GLNxt [extra_organism] + ATP [cytosol] → GLN [cytosol] + ADP [cytosol] + PI [cytosol]. R829, encoded by glnH [Rv0411c] and Rv2565.
- GLUxt [extra_organism] + ATP [cytosol] → GLU [cytosol] + ADP [cytosol] + PI [cytosol]. R830, encoded by unknown gene.
- METxt [extra_organism] + ATP [cytosol] → MET [cytosol] + ADP [cytosol] + PI [cytosol]. R835, encoded by unknown gene.
- MLTxt [extra_organism] + ATP [cytosol] → MLT [cytosol] + ADP [cytosol] + PI [cytosol]. R836, encoded by unknown gene.
- ORNxt [extra_organism] + ATP [cytosol] → ORN [cytosol] + ADP [cytosol] + PI [cytosol]. R837, encoded by ugpB [Rv2833c] and ugpA [Rv2835c] and ugpE [Rv2834c] and ugpC [Rv2832c].
- RIBxt [extra_organism] + ATP [cytosol] → RIB [cytosol] + ADP [cytosol] + PI [cytosol]. R840, encoded by unknown gene.
- SLFxt [extra_organism] + ATP [cytosol] → SLF [cytosol] + ADP [cytosol] + PI [cytosol]. R841, encoded by cysA1 [Rv2397c] and cysW [Rv2398c] and cysT [Rv2399c] and subI [Rv2400c].
- ACxt [extra_organism] + H [cytosol] → AC [cytosol]. R844, encoded by unknown gene.
- ADxt [extra_organism] + H [cytosol] → AD [cytosol]. R845, encoded by unknown gene.
- ADNxt [extra_organism] + H [cytosol] → ADN [cytosol]. R846, encoded by unknown gene.
- AKGxt [extra_organism] + H [cytosol] → AKG [cytosol]. R847, encoded by unknown gene.
- ASPxt [extra_organism] + H [cytosol] → ASP [cytosol]. R848, encoded by unknown gene.
- ASPxt [extra_organism] + 2 H [cytosol] → ASP [cytosol]. R849, encoded by unknown gene.
- ASPxt [extra_organism] + 3 H [cytosol] → ASP [cytosol]. R850, encoded by unknown gene.
- CITxt [extra_organism] + 3 H [cytosol] → CIT [cytosol]. R851, encoded by unknown gene.
- DAxt [extra_organism] + H [cytosol] → DA [cytosol]. R852, encoded by unknown gene.
- DALAxt [extra_organism] + H [cytosol] → DALA [cytosol]. R853, encoded by unknown gene.
- DCxt [extra_organism] + H [cytosol] → DC [cytosol]. R854, encoded by unknown gene.
- DINxt [extra_organism] + H [cytosol] → DIN [cytosol]. R855, encoded by unknown gene.
- DTxt [extra_organism] + H [cytosol] → DT [cytosol]. R856, encoded by unknown gene.
- DUxt [extra_organism] + H [cytosol] → DU [cytosol]. R857, encoded by unknown gene.
- ETHxt [extra_organism] + H [cytosol] → ETH [cytosol]. R858, encoded by unknown gene.
- FUMxt [extra_organism] + 2 H [cytosol] → FUM [cytosol]. R859, encoded by unknown gene.
- FUMxt [extra_organism] + 3 H [cytosol] → FUM [cytosol]. R860, encoded by unknown gene.
- GABAxt [extra_organism] + H [cytosol] → GABA [cytosol]. R861, encoded by unknown gene.
- GLACxt [extra_organism] + H [cytosol] → GLAC [cytosol]. R862, encoded by unknown gene.
- GLCxt [extra_organism] + H [cytosol] → GLC [cytosol]. R863, encoded by unknown gene.
- GLUxt [extra_organism] + H [cytosol] → GLU [cytosol]. R864, encoded by unknown gene.
- GLUCxt [extra_organism] + H [cytosol] → GLUC [cytosol]. R865, encoded by unknown gene.
- GLYxt [extra_organism] + H [cytosol] → GLY [cytosol]. R866, encoded by unknown gene.
- GSNxt [extra_organism] + H [cytosol] → GSN [cytosol]. R867, encoded by unknown gene.
- INSxt [extra_organism] + H [cytosol] → INS [cytosol]. R872, encoded by unknown gene.
- LACxt [extra_organism] + H [cytosol] → LAC [cytosol]. R873, encoded by unknown gene.
- LLACxt [extra_organism] + H [cytosol] → LLAC [cytosol]. R876, encoded by unknown gene.
- MALxt [extra_organism] + 2 H [cytosol] → MAL [cytosol]. R879, encoded by unknown gene.
- MALxt [extra_organism] + 3 H [cytosol] → MAL [cytosol]. R880, encoded by unknown gene.
- PHExt [extra_organism] + H [cytosol] → PHE [cytosol]. R881, encoded by unknown gene.
- PYRxt [extra_organism] + H [cytosol] → PYR [cytosol]. R885, encoded by unknown gene.
- TRPxt [extra_organism] + H [cytosol] → TRP [cytosol]. R893, encoded by unknown gene.
- TYRxt [extra_organism] + H [cytosol] → TYR [cytosol]. R894, encoded by unknown gene.
- URAxt [extra_organism] + H [cytosol] → URA [cytosol]. R895, encoded by unknown gene.
- URIxt [extra_organism] + H [cytosol] → URI [cytosol]. R896, encoded by unknown gene.
- FRUxt [extra_organism] + PEP [cytosol] → PYR [cytosol] + F6P [cytosol]. R899, encoded by unknown gene.
- FRUxt [extra_organism] + PEP [cytosol] → F1P [cytosol] + PYR [cytosol]. R900, encoded by unknown gene.
- MANxt [extra_organism] + PEP [cytosol] → MAN6P [cytosol] + PYR [cytosol]. R901, encoded by unknown gene.
- TRExt [extra_organism] + PEP [cytosol] → TRE6P [cytosol] + PYR [cytosol]. R902, encoded by unknown gene.
- GL3Pxt [extra_organism] + PI [cytosol] → PIxt [extra_organism] + GL3P [cytosol]. R906, encoded by unknown gene.
- PIxt [extra_organism] + ATP [cytosol] → 2 PI [cytosol] + ADP [cytosol]. R838, encoded by (pstS1 [Rv0934] and pstA2 [Rv0936] and pstC1 [Rv0935] and pstB [Rv0933]) or (pstS2 [Rv0932c] and pstA1 [Rv0930] and pstC2 [Rv0929] and pstB [Rv0933]) or (pstS3 [Rv0928] and pstA1 [Rv0930] and pstS3 [Rv0928] and pstB [Rv0933]).
- PIxt [extra_organism] + H [cytosol] → PI [cytosol]. R882, encoded by unknown gene.
- PROPANOATExt [extra_organism] → PROPANOATE [cytosol]. R907, encoded by unknown gene.
- HEXANOATExt [extra_organism] → Hexanoate [cytosol]. R908, encoded by unknown gene.
- HEXACOSANOATExt [extra_organism] → HEXACOSANOATE [cytosol]. R909, encoded by unknown gene.
- TETRACOSANOATExt [extra_organism] → tetracosanoate [cytosol]. R910, encoded by unknown gene.
- TETRADECANOATExt [extra_organism] → TETRADECANOATE [cytosol]. R911, encoded by unknown gene.
- EICOSANOATExt [extra_organism] → EICOSANOATE [cytosol]. R912, encoded by unknown gene.
- PENTADECANOATExt [extra_organism] → PENTADECANOATE [cytosol]. R913, encoded by unknown gene.
- HEPTADECANOATExt [extra_organism] → HEPTADECANOATE [cytosol]. R914, encoded by unknown gene.
- NONADECANOATExt [extra_organism] → NONADECANOATE [cytosol]. R915, encoded by unknown gene.
- HEXADECANOATExt [extra_organism] → HEXADECANOATE [cytosol]. R916, encoded by unknown gene.
- 9-HEXADECENOATExt [extra_organism] → 9-HEXADECENOATE [cytosol]. R917, encoded by unknown gene.
- 9-OCTADECENOATExt [extra_organism] → 9-OCTADECENOATE [cytosol]. R918, encoded by unknown gene.
- PENTADECANOATExt [extra_organism] → PENTADECANOATE [cytosol]. R919, encoded by unknown gene.
- DODECANOATExt [extra_organism] → DODECANOATE [cytosol]. R920, encoded by unknown gene.
- TAGxt [extra_organism] → TAGcat [cytosol]. R921, encoded by unknown gene.
- PHOSPHATIDYLCHOLINExt [extra_organism] → PHOSPHATIDYLCHOLINE [cytosol]. R922, encoded by unknown gene.
- 0.001 MBTSEC [cytosol] + 0.001 MBTWALL [cytosol] + ATP [cytosol] + FE3xt [extra_organism] → FE3 [cytosol] + ADP [cytosol] + PI [cytosol]. R923, encoded by unknown gene.
- CITxt [extra_organism] + FE3xt [extra_organism] → CIT [cytosol] + FE3 [cytosol]. R924, encoded by unknown gene.
- BIOTINxt [extra_organism] → BIOT [cytosol]. R925, encoded by unknown gene.
- CO-IIxt [extra_organism] → CO-II [cytosol]. R926, encoded by unknown gene.
- MO2xt [extra_organism] → MO2 [cytosol]. R927, encoded by unknown gene.
- ELECTROPHILE-Xxt [extra_organism] → ELECTROPHILE-X [cytosol]. R929, encoded by unknown gene.
- H2Xxt [extra_organism] → H2X [cytosol]. R930, encoded by unknown gene.
- N-ACETYL-S-CONJUGATExt [extra_organism] → N-ACETYL-S-CONJUGATE [cytosol]. R931, encoded by unknown gene.
- HISxt [extra_organism] + ATP [cytosol] → HIS [cytosol] + ADP [cytosol] + PI [cytosol]. R831, encoded by glnH [Rv0411c].
- HIS [cytosol] → HISxt [extra_organism] + H [cytosol]. R869, encoded by unknown gene.
- HISxt [extra_organism] + H [cytosol] → HIS [cytosol]. R868, encoded by unknown gene.
- ILExt [extra_organism] + ATP [cytosol] → ILE [cytosol] + ADP [cytosol] + PI [cytosol]. R832, encoded by unknown gene.
- ILE [cytosol] → ILExt [extra_organism] + H [cytosol]. R871, encoded by unknown gene.
- ILExt [extra_organism] + H [cytosol] → ILE [cytosol]. R870, encoded by unknown gene.
- LEUxt [extra_organism] + ATP [cytosol] → LEU [cytosol] + ADP [cytosol] + PI [cytosol]. R833, encoded by unknown gene.
- LEU [cytosol] → H [cytosol] + LEUxt [extra_organism]. R875, encoded by unknown gene.
- LEUxt [extra_organism] + H [cytosol] → LEU [cytosol]. R874, encoded by unknown gene.
- LYSxt [extra_organism] + ATP [cytosol] → LYS [cytosol] + ADP [cytosol] + PI [cytosol]. R834, encoded by unknown gene.
- LYS [cytosol] → LYSxt [extra_organism] + H [cytosol]. R878, encoded by unknown gene.
- LYSxt [extra_organism] + H [cytosol] → LYS [cytosol]. R877, encoded by unknown gene.
- CADA [cytosol] + LYSxt [extra_organism] + H [cytosol] → LYS [cytosol] + CADAxt [extra_organism]. R903, encoded by unknown gene.
- PROxt [extra_organism] + ATP [cytosol] → PRO [cytosol] + ADP [cytosol] + PI [cytosol]. R839, encoded by pstS1 [Rv0934] and pstC1 [Rv0935] and pstA2 [Rv0936] and pstB [Rv0933].
- PRO [cytosol] → PROxt [extra_organism] + H [cytosol]. R884, encoded by unknown gene.
- PROxt [extra_organism] + H [cytosol] → PRO [cytosol]. R883, encoded by pitB [Rv2281].
- THRxt [extra_organism] + ATP [cytosol] → THR [cytosol] + ADP [cytosol] + PI [cytosol]. R842, encoded by unknown gene.
- THR [cytosol] → THRxt [extra_organism] + H [cytosol]. R892, encoded by unknown gene.
- THRxt [extra_organism] + H [cytosol] → THR [cytosol]. R891, encoded by unknown gene.
- VALxt [extra_organism] + ATP [cytosol] → VAL [cytosol] + ADP [cytosol] + PI [cytosol]. R843, encoded by unknown gene.
- VAL [cytosol] → VALxt [extra_organism] + H [cytosol]. R898, encoded by unknown gene.
- VALxt [extra_organism] + H [cytosol] → VAL [cytosol]. R897, encoded by unknown gene.
- SERxt [extra_organism] + H [cytosol] → SER [cytosol]. R886, encoded by unknown gene.
- SER [cytosol] → SERxt [extra_organism] + H [cytosol]. R887, encoded by unknown gene.
- SUCCxt [extra_organism] + 2 H [cytosol] → SUCC [cytosol]. R888, encoded by unknown gene.
- SUCC [cytosol] → SUCCxt [extra_organism] + H [cytosol]. R890, encoded by unknown gene.
- SUCCxt [extra_organism] + 3 H [cytosol] → SUCC [cytosol]. R889, encoded by unknown gene.
- SUCC [cytosol] + CITxt [extra_organism] → SUCCxt [extra_organism] + CIT [cytosol]. R904, encoded by unknown gene.
- SUCC [cytosol] + FUMxt [extra_organism] → SUCCxt [extra_organism] + FUM [cytosol]. R905, encoded by unknown gene.